Arsenic Trioxide (part 3 of 5)
Rattus norvegicus, Comparative Toxicogenomics Database, MeSH D000077237

- boric acid inhibits the reaction [[Arsenic Trioxide results in decreased cell redox homeostasis] which results in decreased abundance of Antioxidants], in Plasma (PMID 30368975)
- boric acid inhibits the reaction [[Arsenic Trioxide results in decreased cell redox homeostasis] which results in increased abundance of Oxidants], in Plasma (PMID 30368975)
- Arsenic Trioxide affects cellular calcium ion homeostasis, in Embryo, Mammalian, Myocytes, Cardiac (PMID 34037972)
- [Arsenic Trioxide affects cellular calcium ion homeostasis] which results in increased import of Calcium, in Embryo, Mammalian, Myocytes, Cardiac (PMID 34037972)
- Phloretin inhibits the reaction [[Arsenic Trioxide affects cellular calcium ion homeostasis] which results in increased import of Calcium], in Embryo, Mammalian, Myocytes, Cardiac (PMID 34037972)
- Arsenic Trioxide affects cellular lipid catabolic process, in Heart (PMID 26560635)
- Apigenin inhibits the reaction [[Arsenic Trioxide results in increased abundance of Arsenic] which results in decreased cellular metabolic process], in PC12 Cells (PMID 37730986)
- Arsenic Trioxide results in decreased cellular metabolic process, in Myoblasts, Cell Line (PMID 32096187)
- Arsenic Trioxide results in decreased cellular metabolic process, in Myocytes, Cardiac, Cell Line (PMID 35195477)
- [Arsenic Trioxide results in increased abundance of Arsenic] which results in decreased cellular metabolic process, in PC12 Cells (PMID 37730986)
- NEAT1 mRNA inhibits the reaction [Arsenic Trioxide results in decreased cellular metabolic process], in Myoblasts, Cell Line (PMID 32096187)
- Arsenic Trioxide results in increased cellular response to DNA damage stimulus, in Bone and Bones, Cell Line, Tumor (PMID 23337567)
- Arsenic Trioxide results in increased cellular response to DNA damage stimulus, in Leukocytes, Mononuclear (PMID 29130132)
- polydatin inhibits the reaction [Arsenic Trioxide results in increased cellular response to DNA damage stimulus], in Leukocytes, Mononuclear (PMID 29130132)
- Arsenic Trioxide results in increased cellular senescence, in Myocytes, Cardiac, Cell Line, Tumor (PMID 36801614)
- [Arsenic Trioxide results in increased cellular senescence] which results in increased activity of GLB1 protein, in Myocytes, Cardiac, Cell Line, Tumor (PMID 36801614)
- Arsenic Trioxide affects cellular transition metal ion homeostasis, in Heart (PMID 26560635)
- Arsenic Trioxide results in decreased cholesterol homeostasis, in Plasma (PMID 30368975)
- [Arsenic Trioxide results in decreased cholesterol homeostasis] which results in increased abundance of Cholesterol, in Plasma (PMID 30368975)
- boric acid inhibits the reaction [Arsenic Trioxide results in decreased cholesterol homeostasis], in Plasma (PMID 30368975)
- boric acid inhibits the reaction [[Arsenic Trioxide results in decreased cholesterol homeostasis] which results in increased abundance of Cholesterol], in Plasma (PMID 30368975)
- Arsenic Trioxide results in increased creatine kinase activity, in Serum (PMID 32920515, 33173984)
- crocin inhibits the reaction [Arsenic Trioxide results in increased creatine kinase activity], in Serum (PMID 32920515)
- trans-sodium crocetinate inhibits the reaction [Arsenic Trioxide results in increased creatine kinase activity], in Serum (PMID 33173984)
- Arsenic Trioxide affects creatinine metabolic process, in Serum (PMID 37689273)
- [Arsenic Trioxide affects creatinine metabolic process] which results in increased abundance of Creatinine, in Serum (PMID 37689273)
- Arsenic Trioxide inhibits the reaction [[Cisplatin affects creatinine metabolic process] which results in decreased abundance of Creatinine], in Urine (PMID 31612257)
- Arsenic Trioxide inhibits the reaction [[Cisplatin affects creatinine metabolic process] which results in increased abundance of Creatinine], in Serum (PMID 31612257)
- Arsenic Trioxide promotes the reaction [Curcumin inhibits the reaction [[Cisplatin affects creatinine metabolic process] which results in decreased abundance of Creatinine]], in Urine (PMID 31612257)
- Arsenic Trioxide promotes the reaction [Curcumin inhibits the reaction [[Cisplatin affects creatinine metabolic process] which results in increased abundance of Creatinine]], in Serum (PMID 31612257)
- Arsenic Trioxide results in decreased creatinine metabolic process, in Plasma (PMID 30368975)
- [Arsenic Trioxide results in decreased creatinine metabolic process] which results in increased abundance of Creatinine, in Plasma (PMID 30368975)
- boric acid inhibits the reaction [Arsenic Trioxide results in decreased creatinine metabolic process], in Plasma (PMID 30368975)
- boric acid inhibits the reaction [[Arsenic Trioxide results in decreased creatinine metabolic process] which results in increased abundance of Creatinine], in Plasma (PMID 30368975)
- Curcumin promotes the reaction [Arsenic Trioxide inhibits the reaction [[Cisplatin affects creatinine metabolic process] which results in decreased abundance of Creatinine]], in Urine (PMID 31612257)
- Curcumin promotes the reaction [Arsenic Trioxide inhibits the reaction [[Cisplatin affects creatinine metabolic process] which results in increased abundance of Creatinine]], in Serum (PMID 31612257)
- Febuxostat inhibits the reaction [[Arsenic Trioxide affects creatinine metabolic process] which results in increased abundance of Creatinine], in Serum (PMID 37689273)
- Arsenic Trioxide results in increased detection of oxidative stress, in Kidney (PMID 37689273)
- Arsenic Trioxide results in increased detection of oxidative stress, in Testis (PMID 34062077)
- Arsenic Trioxide results in increased detection of oxidative stress, in Liver (PMID 38070468)
- Arsenic Trioxide results in increased detection of oxidative stress, in Lung (PMID 38741475)
- [Arsenic Trioxide results in increased detection of oxidative stress] which results in decreased abundance of Glutathione, in Liver (PMID 38070468)
- [Arsenic Trioxide results in increased detection of oxidative stress] which results in decreased abundance of Glutathione, in Lung (PMID 38741475)
- [Arsenic Trioxide results in increased detection of oxidative stress] which results in decreased activity of HMOX1 protein, in Liver (PMID 38070468)
- [Arsenic Trioxide results in increased detection of oxidative stress] which results in decreased expression of HMOX1 protein, in Lung (PMID 38741475)
- [Arsenic Trioxide results in increased detection of oxidative stress] which results in decreased expression of NOS3 protein, in Lung (PMID 38741475)
- [Arsenic Trioxide results in increased detection of oxidative stress] which results in decreased glutathione peroxidase activity, in Liver (PMID 38070468)
- [Arsenic Trioxide results in increased detection of oxidative stress] which results in decreased superoxide dismutase activity, in Liver (PMID 38070468)
- [Arsenic Trioxide results in increased detection of oxidative stress] which results in decreased superoxide dismutase activity, in Lung (PMID 38741475)
- [Arsenic Trioxide results in increased detection of oxidative stress] which results in increased abundance of Malondialdehyde, in Kidney (PMID 37689273)
- [Arsenic Trioxide results in increased detection of oxidative stress] which results in increased abundance of Malondialdehyde, in Testis (PMID 34062077)
- [Arsenic Trioxide results in increased detection of oxidative stress] which results in increased abundance of Malondialdehyde, in Liver (PMID 38070468)
- [Arsenic Trioxide results in increased detection of oxidative stress] which results in increased abundance of Malondialdehyde, in Lung (PMID 38741475)
- [Arsenic Trioxide results in increased detection of oxidative stress] which results in increased abundance of Nitrites, in Liver (PMID 38070468)
- [Arsenic Trioxide results in increased detection of oxidative stress] which results in increased abundance of Nitrites, in Lung (PMID 38741475)
- [Arsenic Trioxide results in increased detection of oxidative stress] which results in increased activity of MPO protein, in Liver (PMID 38070468)
- [Arsenic Trioxide results in increased detection of oxidative stress] which results in increased activity of NOX1 protein, in Liver (PMID 38070468)
- [Arsenic Trioxide results in increased detection of oxidative stress] which results in increased NAD(P)H oxidase H2O2-forming activity, in Liver (PMID 38070468)
- [[Arsenic Trioxide results in increased detection of oxidative stress] which results in increased NAD(P)H oxidase H2O2-forming activity] which results in increased activity of NOX1 protein, in Liver (PMID 38070468)
- dapagliflozin inhibits the reaction [[Arsenic Trioxide results in increased detection of oxidative stress] which results in decreased abundance of Glutathione], in Liver (PMID 38070468)
- dapagliflozin inhibits the reaction [[Arsenic Trioxide results in increased detection of oxidative stress] which results in decreased activity of HMOX1 protein], in Liver (PMID 38070468)
- dapagliflozin inhibits the reaction [[Arsenic Trioxide results in increased detection of oxidative stress] which results in decreased glutathione peroxidase activity], in Liver (PMID 38070468)
- dapagliflozin inhibits the reaction [[Arsenic Trioxide results in increased detection of oxidative stress] which results in decreased superoxide dismutase activity], in Liver (PMID 38070468)
- dapagliflozin inhibits the reaction [[Arsenic Trioxide results in increased detection of oxidative stress] which results in increased abundance of Malondialdehyde], in Liver (PMID 38070468)
- dapagliflozin inhibits the reaction [[Arsenic Trioxide results in increased detection of oxidative stress] which results in increased abundance of Nitrites], in Liver (PMID 38070468)
- dapagliflozin inhibits the reaction [[Arsenic Trioxide results in increased detection of oxidative stress] which results in increased activity of MPO protein], in Liver (PMID 38070468)
- dapagliflozin inhibits the reaction [[Arsenic Trioxide results in increased detection of oxidative stress] which results in increased activity of NOX1 protein], in Liver (PMID 38070468)
- dapagliflozin inhibits the reaction [[[Arsenic Trioxide results in increased detection of oxidative stress] which results in increased NAD(P)H oxidase H2O2-forming activity] which results in increased activity of NOX1 protein], in Liver (PMID 38070468)
- Febuxostat inhibits the reaction [[Arsenic Trioxide results in increased detection of oxidative stress] which results in increased abundance of Malondialdehyde], in Kidney (PMID 37689273)
- Nicorandil inhibits the reaction [[Arsenic Trioxide results in increased detection of oxidative stress] which results in decreased abundance of Glutathione], in Lung (PMID 38741475)
- Nicorandil inhibits the reaction [[Arsenic Trioxide results in increased detection of oxidative stress] which results in decreased expression of HMOX1 protein], in Lung (PMID 38741475)
- Nicorandil inhibits the reaction [[Arsenic Trioxide results in increased detection of oxidative stress] which results in decreased expression of NOS3 protein], in Lung (PMID 38741475)
- Nicorandil inhibits the reaction [[Arsenic Trioxide results in increased detection of oxidative stress] which results in decreased superoxide dismutase activity], in Lung (PMID 38741475)
- Nicorandil inhibits the reaction [[Arsenic Trioxide results in increased detection of oxidative stress] which results in increased abundance of Malondialdehyde], in Lung (PMID 38741475)
- Nicorandil inhibits the reaction [[Arsenic Trioxide results in increased detection of oxidative stress] which results in increased abundance of Nitrites], in Lung (PMID 38741475)
- Riboflavin inhibits the reaction [[Arsenic Trioxide results in increased detection of oxidative stress] which results in increased abundance of Malondialdehyde], in Testis (PMID 34062077)
- Arsenic Trioxide results in increased diacylglycerol biosynthetic process, in Liver (PMID 29986281)
- Arsenic Trioxide results in decreased DNA methylation on cytosine, in Cerebral Cortex (PMID 29223816)
- Arsenic Trioxide results in decreased DNA methylation on cytosine, in Hippocampus (PMID 29223816)
- Arsenic Trioxide results in increased ferroptosis, in Myocytes, Cardiac, Cell Line (PMID 35195477)
- ferrostatin-1 inhibits the reaction [Arsenic Trioxide results in increased ferroptosis], in Myocytes, Cardiac, Cell Line (PMID 35195477)
- Arsenic Trioxide results in decreased glucose homeostasis, in Plasma (PMID 30368975)
- [Arsenic Trioxide results in decreased glucose homeostasis] which results in increased abundance of Blood Glucose, in Plasma (PMID 30368975)
- boric acid inhibits the reaction [Arsenic Trioxide results in decreased glucose homeostasis], in Plasma (PMID 30368975)
- boric acid inhibits the reaction [[Arsenic Trioxide results in decreased glucose homeostasis] which results in increased abundance of Blood Glucose], in Plasma (PMID 30368975)
- Arsenic Trioxide results in decreased glucose import, in Liver (PMID 31332900)
- Arsenic Trioxide results in decreased glucose import, in Muscle, Skeletal (PMID 31332900)
- Arsenic Trioxide affects glutathione biosynthetic process, in Pancreas, Mitochondria (PMID 31332900)
- [Arsenic Trioxide affects glutathione biosynthetic process] which results in decreased abundance of Glutathione, in Pancreas, Mitochondria (PMID 31332900)
- [Arsenic Trioxide affects glutathione biosynthetic process] which results in increased abundance of Glutathione Disulfide, in Pancreas, Mitochondria (PMID 31332900)
- [Arsenic Trioxide co-treated with Berberine] results in increased glutathione biosynthetic process, in Liver, Mitochondria (PMID 30385301)
- Arsenic Trioxide results in decreased glutathione biosynthetic process, in Liver (PMID 23283742, 29130132)
- Arsenic Trioxide results in decreased glutathione biosynthetic process, in Kidney (PMID 23283742, 29130132)
- Arsenic Trioxide results in decreased glutathione biosynthetic process, in Hepatocytes, Mitochondria (PMID 30385301)
- Arsenic Trioxide results in decreased glutathione biosynthetic process, in Heart (PMID 28209094, 29130132)
- Arsenic Trioxide results in decreased glutathione biosynthetic process, in Blood (PMID 29130132)
- Arsenic Trioxide results in decreased glutathione biosynthetic process, in Brain (PMID 29130132)
- Arsenic Trioxide results in decreased glutathione biosynthetic process, in Lung (PMID 29130132)
- Arsenic Trioxide results in increased glutathione biosynthetic process, in Liver, Mitochondria (PMID 30385301)
- Linseed Oil inhibits the reaction [Arsenic Trioxide results in decreased glutathione biosynthetic process], in Heart (PMID 28209094)
- [Metformin co-treated with Arsenic Trioxide] results in increased glutathione biosynthetic process, in Liver, Mitochondria (PMID 30385301)
- naringenin inhibits the reaction [Arsenic Trioxide results in decreased glutathione biosynthetic process], in Kidney (PMID 23283742)
- naringenin inhibits the reaction [Arsenic Trioxide results in decreased glutathione biosynthetic process], in Liver (PMID 23283742)
- polydatin inhibits the reaction [Arsenic Trioxide results in decreased glutathione biosynthetic process], in Blood (PMID 29130132)
- polydatin inhibits the reaction [Arsenic Trioxide results in decreased glutathione biosynthetic process], in Liver (PMID 29130132)
- polydatin inhibits the reaction [Arsenic Trioxide results in decreased glutathione biosynthetic process], in Kidney (PMID 29130132)
- polydatin inhibits the reaction [Arsenic Trioxide results in decreased glutathione biosynthetic process], in Brain (PMID 29130132)
- polydatin inhibits the reaction [Arsenic Trioxide results in decreased glutathione biosynthetic process], in Lung (PMID 29130132)
- polydatin inhibits the reaction [Arsenic Trioxide results in decreased glutathione biosynthetic process], in Heart (PMID 29130132)
- [Arsenic Trioxide results in decreased glutathione transferase activity] which results in increased glutathione derivative biosynthetic process, in Heart (PMID 28494415)
- Eugenol inhibits the reaction [[Arsenic Trioxide results in decreased glutathione transferase activity] which results in increased glutathione derivative biosynthetic process], in Heart (PMID 28494415)
- Acetylcysteine inhibits the reaction [Arsenic Trioxide affects glutathione metabolic process], in Hepatocytes, Cells, Cultured (PMID 24634002)
- Acetylcysteine inhibits the reaction [[Arsenic Trioxide affects glutathione metabolic process] which results in increased abundance of Glutathione], in Hepatocytes, Cells, Cultured (PMID 24634002)
- Apigenin inhibits the reaction [[[Arsenic Trioxide results in increased abundance of Arsenic] which affects glutathione metabolic process] which results in decreased abundance of Glutathione], in PC12 Cells (PMID 37730986)
- Arsenic Trioxide affects glutathione metabolic process, in Kidney (PMID 37689273)
- Arsenic Trioxide affects glutathione metabolic process, in Heart (PMID 24327821, 28494415)
- Arsenic Trioxide affects glutathione metabolic process, in Hepatocytes, Cells, Cultured (PMID 24634002)
- Arsenic Trioxide affects glutathione metabolic process, in Heart Ventricles, Myocytes, Cardiac, Cells, Cultured (PMID 25144547)
- Arsenic Trioxide affects glutathione metabolic process, in Osteoblasts, Cells, Cultured (PMID 27592447)
- Arsenic Trioxide affects glutathione metabolic process, in Myocardium (PMID 32920515)
- Arsenic Trioxide affects glutathione metabolic process, in Serum (PMID 32919218)
- [Arsenic Trioxide affects glutathione metabolic process] which results in decreased abundance of Glutathione, in Kidney (PMID 37689273)
- [Arsenic Trioxide affects glutathione metabolic process] which results in decreased abundance of Glutathione, in Heart Ventricles, Myocytes, Cardiac, Cells, Cultured (PMID 25144547)
- [Arsenic Trioxide affects glutathione metabolic process] which results in decreased abundance of Glutathione, in Heart (PMID 28494415)
- [Arsenic Trioxide affects glutathione metabolic process] which results in decreased abundance of Glutathione, in Myocardium (PMID 32920515)
- [Arsenic Trioxide affects glutathione metabolic process] which results in decreased abundance of Glutathione, in Serum (PMID 32919218)
- [Arsenic Trioxide affects glutathione metabolic process] which results in increased abundance of Glutathione, in Hepatocytes, Cells, Cultured (PMID 24634002)
- [Arsenic Trioxide affects glutathione metabolic process] which results in increased abundance of Glutathione, in Osteoblasts, Cells, Cultured (PMID 27592447)
- [Arsenic Trioxide results in increased abundance of Arsenic] which affects glutathione metabolic process, in PC12 Cells (PMID 37730986)
- [[Arsenic Trioxide results in increased abundance of Arsenic] which affects glutathione metabolic process] which results in decreased abundance of Glutathione, in PC12 Cells (PMID 37730986)
- Arsenic Trioxide results in increased glutathione metabolic process, in Blood (PMID 26184899)
- Arsenic Trioxide results in increased glutathione metabolic process, in Liver (PMID 26184899)
- Arsenic Trioxide results in increased glutathione metabolic process, in Kidney (PMID 26184899)
- Arsenic Trioxide results in increased glutathione metabolic process, in Heart (PMID 26184899)
- [Arsenic Trioxide results in increased glutathione metabolic process] which results in decreased abundance of Glutathione, in Blood (PMID 26184899)
- [Arsenic Trioxide results in increased glutathione metabolic process] which results in decreased abundance of Glutathione, in Liver (PMID 26184899)
- [Arsenic Trioxide results in increased glutathione metabolic process] which results in decreased abundance of Glutathione, in Kidney (PMID 26184899)
- [Arsenic Trioxide results in increased glutathione metabolic process] which results in decreased abundance of Glutathione, in Heart (PMID 26184899)
- [boric acid co-treated with Arsenic Trioxide] results in increased glutathione metabolic process, in Liver (PMID 26184899)
- [boric acid co-treated with Arsenic Trioxide] results in increased glutathione metabolic process, in Brain (PMID 26184899)
- [[boric acid co-treated with Arsenic Trioxide] results in increased glutathione metabolic process] which results in increased abundance of Glutathione, in Liver (PMID 26184899)
- [[boric acid co-treated with Arsenic Trioxide] results in increased glutathione metabolic process] which results in increased abundance of Glutathione, in Brain (PMID 26184899)
- boric acid inhibits the reaction [Arsenic Trioxide results in increased glutathione metabolic process], in Liver (PMID 26184899)
- boric acid inhibits the reaction [Arsenic Trioxide results in increased glutathione metabolic process], in Kidney (PMID 26184899)
- boric acid inhibits the reaction [Arsenic Trioxide results in increased glutathione metabolic process], in Heart (PMID 26184899)
- boric acid inhibits the reaction [[Arsenic Trioxide results in increased glutathione metabolic process] which results in decreased abundance of Glutathione], in Liver (PMID 26184899)
- boric acid inhibits the reaction [[Arsenic Trioxide results in increased glutathione metabolic process] which results in decreased abundance of Glutathione], in Kidney (PMID 26184899)
- boric acid inhibits the reaction [[Arsenic Trioxide results in increased glutathione metabolic process] which results in decreased abundance of Glutathione], in Heart (PMID 26184899)
- [Buthionine Sulfoximine co-treated with Arsenic Trioxide] affects glutathione metabolic process, in Hepatocytes, Cells, Cultured (PMID 24634002)
- [[Buthionine Sulfoximine co-treated with Arsenic Trioxide] affects glutathione metabolic process] which results in decreased abundance of Glutathione, in Hepatocytes, Cells, Cultured (PMID 24634002)
- crocin inhibits the reaction [[Arsenic Trioxide affects glutathione metabolic process] which results in decreased abundance of Glutathione], in Myocardium (PMID 32920515)
- Eugenol inhibits the reaction [Arsenic Trioxide affects glutathione metabolic process], in Heart (PMID 28494415)
- Eugenol inhibits the reaction [[Arsenic Trioxide affects glutathione metabolic process] which results in decreased abundance of Glutathione], in Heart (PMID 28494415)
- Febuxostat inhibits the reaction [[Arsenic Trioxide affects glutathione metabolic process] which results in decreased abundance of Glutathione], in Kidney (PMID 37689273)
- Resveratrol inhibits the reaction [Arsenic Trioxide affects glutathione metabolic process], in Heart (PMID 24327821)
- Resveratrol inhibits the reaction [Arsenic Trioxide affects glutathione metabolic process], in Heart Ventricles, Myocytes, Cardiac, Cells, Cultured (PMID 25144547)
- Resveratrol inhibits the reaction [[Arsenic Trioxide affects glutathione metabolic process] which results in decreased abundance of Glutathione], in Heart Ventricles, Myocytes, Cardiac, Cells, Cultured (PMID 25144547)
- trans-sodium crocetinate inhibits the reaction [[Arsenic Trioxide affects glutathione metabolic process] which results in decreased abundance of Glutathione], in Serum (PMID 32919218)
- Arsenic Trioxide results in decreased glutathione peroxidase activity, in Liver (PMID 23023136, 23283742, 28978146)
- Arsenic Trioxide results in decreased glutathione peroxidase activity, in Kidney (PMID 23283742, 37689273)
- Arsenic Trioxide results in decreased glutathione peroxidase activity, in Heart (PMID 28209094)
- Arsenic Trioxide results in decreased glutathione peroxidase activity, in Serum (PMID 32920515, 33173984)
- Arsenic Trioxide results in decreased glutathione peroxidase activity, in Testis (PMID 34062077)
- Arsenic Trioxide results in increased glutathione peroxidase activity, in Heart (PMID 28474970)
- crocin inhibits the reaction [Arsenic Trioxide results in decreased glutathione peroxidase activity], in Serum (PMID 32920515)
- dapagliflozin inhibits the reaction [Arsenic Trioxide results in decreased glutathione peroxidase activity], in Liver (PMID 38070468)
- Ellagic Acid inhibits the reaction [Arsenic Trioxide results in increased glutathione peroxidase activity], in Heart (PMID 28474970)
- eriodictyol inhibits the reaction [Arsenic Trioxide results in decreased glutathione peroxidase activity], in Liver (PMID 28978146)
- Febuxostat inhibits the reaction [Arsenic Trioxide results in decreased glutathione peroxidase activity], in Kidney (PMID 37689273)
- Linseed Oil inhibits the reaction [Arsenic Trioxide results in decreased glutathione peroxidase activity], in Heart (PMID 28209094)
- naringenin inhibits the reaction [Arsenic Trioxide results in decreased glutathione peroxidase activity], in Kidney (PMID 23283742)
- naringenin inhibits the reaction [Arsenic Trioxide results in decreased glutathione peroxidase activity], in Liver (PMID 23283742)
- Riboflavin inhibits the reaction [Arsenic Trioxide results in decreased glutathione peroxidase activity], in Testis (PMID 34062077)
- trans-sodium crocetinate inhibits the reaction [Arsenic Trioxide results in decreased glutathione peroxidase activity], in Serum (PMID 33173984)
- Arsenic Trioxide results in decreased glutathione transferase activity, in Liver (PMID 23283742)
- Arsenic Trioxide results in decreased glutathione transferase activity, in Kidney (PMID 23283742)
- Arsenic Trioxide results in decreased glutathione transferase activity, in Heart (PMID 28209094, 28494415)
- Arsenic Trioxide results in decreased glutathione transferase activity, in Serum (PMID 32920515)
- crocin inhibits the reaction [Arsenic Trioxide results in decreased glutathione transferase activity], in Serum (PMID 32920515)
- Eugenol inhibits the reaction [Arsenic Trioxide results in decreased glutathione transferase activity], in Heart (PMID 28494415)
- Linseed Oil inhibits the reaction [Arsenic Trioxide results in decreased glutathione transferase activity], in Heart (PMID 28209094)
- naringenin inhibits the reaction [Arsenic Trioxide results in decreased glutathione transferase activity], in Liver (PMID 23283742)
- naringenin inhibits the reaction [Arsenic Trioxide results in decreased glutathione transferase activity], in Kidney (PMID 23283742)
- Arsenic Trioxide results in increased hydrogen peroxide biosynthetic process, in Liver, Microsomes (PMID 18022205)
- Dithiothreitol inhibits the reaction [Arsenic Trioxide results in increased hydrogen peroxide biosynthetic process], in Liver, Microsomes (PMID 18022205)
- Arsenic Trioxide affects hydrogen peroxide metabolic process, in Fetus, Cerebrum (PMID 31258454)
- [Arsenic Trioxide affects hydrogen peroxide metabolic process] which results in increased abundance of Hydrogen Peroxide, in Fetus, Cerebrum (PMID 31258454)
- Arsenic Trioxide results in increased inflammatory response, in Liver (PMID 23023136)
- Arsenic Trioxide results in increased inflammatory response, in Myocardium (PMID 32920515)
- crocin inhibits the reaction [Arsenic Trioxide results in increased inflammatory response], in Myocardium (PMID 32920515)
- Resveratrol inhibits the reaction [Arsenic Trioxide results in increased inflammatory response], in Liver (PMID 23023136)
- Arsenic Trioxide affects JNK cascade, in Myoblasts, Cardiac, Cell Line (PMID 23664956)
- Arsenic Trioxide results in increased lactate dehydrogenase activity, in Serum (PMID 32920515, 33173984)
- crocin inhibits the reaction [Arsenic Trioxide results in increased lactate dehydrogenase activity], in Serum (PMID 32920515)
- trans-sodium crocetinate inhibits the reaction [Arsenic Trioxide results in increased lactate dehydrogenase activity], in Serum (PMID 33173984)
- Arsenic Trioxide results in increased L-aspartate:2-oxoglutarate aminotransferase activity, in Serum (PMID 32920515)
- crocin inhibits the reaction [Arsenic Trioxide results in increased L-aspartate:2-oxoglutarate aminotransferase activity], in Serum (PMID 32920515)
- Arsenic Trioxide results in increased leukocyte migration involved in inflammatory response, in Liver (PMID 28978146)
- eriodictyol inhibits the reaction [Arsenic Trioxide results in increased leukocyte migration involved in inflammatory response], in Liver (PMID 28978146)
- Arsenic Trioxide affects lipid catabolic process, in Pancreas, Mitochondria (PMID 31332900)
- Arsenic Trioxide affects lipid catabolic process, in Myocardium (PMID 32920515)
- Arsenic Trioxide affects lipid catabolic process, in Serum (PMID 32919218, 33173984)
- Arsenic Trioxide affects lipid catabolic process, in Kidney (PMID 32919218)
- Arsenic Trioxide affects lipid catabolic process, in Fetus, Cerebrum (PMID 31258454)
- Arsenic Trioxide affects lipid catabolic process, in Myocytes, Cardiac, Cell Line (PMID 35195477)
- [Arsenic Trioxide affects lipid catabolic process] which results in increased abundance of Lipid Peroxides, in Serum (PMID 32920515)
- [Arsenic Trioxide affects lipid catabolic process] which results in increased abundance of Lipid Peroxides, in Kidney (PMID 32919218)
- [Arsenic Trioxide affects lipid catabolic process] which results in increased abundance of Malondialdehyde, in Pancreas, Mitochondria (PMID 31332900)
